# The Membrane Fusion Protein (MFP) Family (TC 8.A.1)

Transporter Classification Database family. Class 8: Accessory Factors Involved in Transport; subclass 8.A: Auxiliary transport proteins.

Proteins of the MFP family function as auxiliary proteins or 'adaptors', connecting a primary porter in the cytoplasmic membrane of a Gram-negative bacterium with an outer membrane factor (OMF; TC #1.B.17) protein that serves a porin or channel function in the outer membrane (Touzé et al., 2004). Thus, in conjunction with an MFP and an OMF, the primary porter in the cytoplasmic membrane pumps molecules out of the cytoplasm, across both membranes of the cell envelope into the external milieu without equilibration with solutes in the periplasm. Crosslinking studies of the AcrA (TC #8.A.1.6)-AcrB (TC #2.A.6.2.2)-TolC (TC #1.B.17.1.1) system revealed that AcrA could be crosslinked to both AcrB (via the C-terminal β-barrel domain of AcrA) and TolC (via the central coiled-coil of AcrA) (Touzé et al., 2004). Mutations in MFPs allow cross activity with different RND-type transporters (Krishnamoorthy et al., 2008).

Most MFPs are about 350-500 residues and probably either span the cytoplasmic membrane once at their N-termini or are anchored to the cytoplasmic membrane via a lipoyl moiety. These proteins cluster in the phylogenetic tree into subfamilies in accordance with the type of cytoplasmic membrane transport system [MFS (TC #2.A.1); RND (TC #2.A.6) or ABC (TC #3.A.1)], with which they interact. At least one MFP, MexA of Pseudomonas aeruginosa, appears to function normally when its N-terminal transmembrane helix is artificially removed (Yoneyama et al., 2000). Evidence that the E. coli MFP, EmrA, which functions with a drug efflux MFS permease, is trimeric and can bind drugs to its periplasmic domain (Borges-Walmsley et al., 2003).

The structure of MexA of P. aeruginosa was solved (Higgins et al., 2004). The protein is elongated with three linearly arranged subdomains as suggested based on secondary structural predictions (Dinh et al., 1994). The molecule consists of an N-terminal lipoyl domain, a central 47 Å long α-helical hairpin domain, and a C-terminal six-stranded β-barrel. In the crystal, hairpins of neighboring MexA monomers pack side by side to form twisted arcs. These MFPs are not true membrane fusion proteins, but serve as 'adaptors' that assemble and control conformational channel opening in the complex (Higgins et al., 2004; Touzé et al., 2004). The crystal structures of other MFPs have been solved (e.g., see Yum et al., 2009). Many transport operons contain two- or three genes encoding distinct MFPs. Zgurskaya et al., 2009 discuss the diversity of MFPs in the context of current views on the mechanism and structure of MFP-dependent transporters.

Gram-positive bacteria have MFP homologues that function as essential accessory factors for the export of bacteriocins and competence peptides via ABC type transporters (Harley et al., 2000). They exist in two sizes, full length proteins (i.e., TC# 8.A.1.4.1) and internally truncated proteins with shortened central α-helical coiled-coil domains (TC# 8.A.1.5.1). The 'adaptor' function proposed above for Gram-negative bacterial MFPs does not explain the requirement of Gram-positive bacterial transporters for these auxiliary proteins.

HlyD (8.A.1.3.1), an MFP that functions with an ABC exporter, was subjected to random point mutation. The different mutants were blocked at different stages of HlyA translocation. Some proved to be defective in HlyA folding. These mutants mapped to the C-terminal lipoyl repeat motif involved in switching from the helical hairpin to the extended form of HlyD during assembly of the functional channel. It was concluded that HlyD is an integral component of the transport pathway, but that it also functions in the final folding of HlyA to its active form (Pimenta et al., 2005).

Gram-negative bacteria expel diverse toxic chemicals through the tripartite efflux pumps spanning both the inner and outer membranes. In the E. coli AcrAB-TolC pump, the inner membrane transporter, AcrB, requires the outer membrane factor, TolC, and the periplasmic adapter protein, AcrA. Xu et al. (2011) proposed a hexameric model of the adapter protein, a trimer of dimers. Its channel-forming property determines the substrate specificity. The hexameric adapter protein binds to the outer membrane factor in an intermeshing cogwheel manner and to the periplasmic region of the inner membrane transporter. An adapter-bridging model for the assembly of the tripartite pump was proposed (Xu et al., 2011).